Pathway figure: Prevention effect of rare ginsenosides against stress-hormone induced MTOC amplification
Paper: Prevention effect of rare ginsenosides against stress-hormone induced MTOC amplification . Jung-Hyun Cho, et al. Oncotarget. 2016 Jun 7;7(23):35144-35158. PMC5085216, F8
Automatic matches of the figure's words to Homo sapiens gene names (unchecked): CSH1, FST, VHL, BRCA1, RAD51
Automatic matches of the figure's words to Mus musculus gene names (unchecked): Fst, Vhl, Brca1, Rad51

Caption: Under stress conditions, GR pathway is activated, response to stress hormone and induces MTOC amplification and chromosomal instability. It would be one of putative tumorigenic mechanism for stress-induced cancer. However, unlike ER- α pathway, GR is not regulated by VHL. Since Rare ginsenoside, CSH1 possesses steroid-like backbone, it blocks GR as well as ER-α pathway-induced MTOC amplification and Taxol sensitivity. So, it would be used as anti-cancer drugs as well as cancer prevention strategy.
